Organism: Mus musculus

Receptors in cell-cell communication lists:
- Acvr1b (Activin receptor type-1B): listed by Baccin 2020, CellTalkDB, LIANA mouse consensus, NicheNet v1; predicted; GrowthFactor; secreted ligand; curators' verdict: not expressed; PMID 11909953
- Acvr1c (Activin receptor type-1C): listed by Baccin 2020, CellTalkDB, LIANA mouse consensus, NicheNet v1; predicted; GrowthFactor; secreted ligand; curators' verdict: not expressed; PMID 11485994
- Acvr2a (Activin receptor type-2A): listed by Baccin 2020, CellTalkDB, LIANA mouse consensus, NicheNet v1; GrowthFactor; secreted ligand; curators' verdict: not expressed; PMID 12682303
- Acvr2b (Activin receptor type-2B): listed by CellTalkDB, LIANA mouse consensus, NicheNet v1; predicted; PMID 12682303
- Gpc1 (Glypican-1): listed by CellTalkDB, LIANA mouse consensus, NicheNet v1; predicted; PMID 12649175
- Fzd7 (Frizzled-7): listed by CellTalkDB; PMID 29445127
- Lrp5 (Low-density lipoprotein receptor-related protein 5): listed by CellTalkDB; PMID 29445127, 23022962
- Lrp6 (Low-density lipoprotein receptor-related protein 6): listed by CellTalkDB; PMID 29445127, 23022962
- Smad3 (SMAD family member 3): listed by LIANA mouse consensus
- Tgfbr1 (TGF-beta receptor type-1): listed by CellTalkDB; PMID 28126904

Ligand: Tdgf1